Reaction: NAD+ + Morphine <-> NADH + H+ + Morphinone (SABIO-RK)

Cavia porcellus: morphine 6-dehydrogenase (EC 1.1.1.218). Source: Purification and characterization of guinea pig liver morphine 6-dehydrogenase (PMID 2580834).
  - NAD+ + Morphine => NADH + Morphinone + H+; tissue liver; rate law Michaelis-Menten; pH 9.7, 25 °C; Km(Morphine) 0.00012 M, Vmax 9.834e-06 katal g^-1, concentration(Morphine) 0 to 0.001 M, Vmax/Km(Morphine) 0.08334 katal M^-1 g^-1, concentration(NAD+) 0.001 M
  - NAD+ + Morphine => H+ + NADH + Morphinone; tissue liver; rate law Michaelis-Menten; pH 9.7, 25 °C; concentration(Morphine) 0.001 M, Vmax 9.834e-06 katal g^-1, Km(NAD+) 0.00012 M
  - NAD+ + Morphine => NADH + H+ + Morphinone; tissue liver; inhibited by Phenylarsine oxide; rate law Competitive inhibition; pH 9.7, 25 °C; Vmax 9.834e-06 katal g^-1, concentration(Phenylarsine oxide) 0 to 5e-05 M, Ki(Phenylarsine oxide) 3e-05 M, Km(NAD+) 0.00012 M, concentration(Morphine) 0.001 M, concentration(NAD+) 0 to 0.001 M
  - Morphine + NAD+ => NADH + H+ + Morphinone; tissue liver; inhibited by Cadmium chloride; rate law Competitive inhibition; pH 9.7, 25 °C; Km(NAD+) 0.00012 M, concentration(Morphine) 0.001 M, concentration(Cadmium chloride) 0 to 1e-05 M, concentration(NAD+) 0 to 0.001 M, Ki(Cadmium chloride) 8e-06 M, Vmax 9.834e-06 katal g^-1